cis-zeatin biosynthesis

Organism: Arabidopsis thaliana
Source: AraCyc 15.0

Identifier: PWY-2781
Synonyms: cis-cytokinins biosynthesis; tRNA-dependent cytokinin biosynthesis
Pathway class: Cytokinin Biosynthesis
Linked pathways: cis-zeatin -> cytokinin-O-glucosides biosynthesis; dimethylallyl diphosphate -> mevalonate pathway I
Evidence: experimental
References: PMID 14726522, 11999372

Summary:
General Information: cytokinins have profound physiological roles in plants, e.g. promotion of cell division, release of lateral buds from apical dominance, and delay of senescence. The biological activity of cytokinins have long been studied. However, the uncertainty persists as to how different classes of cytokinins play different roles in plant development. The main form of cytokinin in plant cytoplasmic prenylated-tRNAs is cis-zeatin. Although cis-zeatins can sometimes be found in plants in the tRNA-free form [PMID 12228609], and even be the predominant form of cytokinins in the species Cicer arietinum [PMID 9701607], the physiological relevance of cis-hydroxylated cytokinins remains unclear. Indeed, in plants, it has been shown that cis-cytokinins have only low activity. The most biologically-relevant cytokinins have a trans-hydroxylated N6 side-chain. With the uncovered existence of a zeatin cis-trans isomerase [PMID 12231873] came the postulate that cis-type cytokinins could contribute to the synthesis of trans-type cytokinins. This possibility is however thought to be improbable [PMID 14726522]. In Arabidopsis thaliana the trans-type cytokinins are synthesized in plastids from DMAPP precursors originating from the plastidic methylerythritol (MEP) pathway (see trans-zeatin biosynthesis), conversely the cis-type cytokinins are synthesized through prenylation of tRNA molecules in the cytosol using DMAPP precursors originating from the cytosolic mevalonate (MVA) pathway.

Key Notes on the Enzymes: so far only one enzyme has been characterized for the tRNA-dependent cytokinin biosynthesis in Arabidopsis. The tRNA isopentenyltransferase activity of the enzyme encoded by IPT2 was demonstrated by heterologous expression of the gene in yeast [PMID 11999372]. To date no enzyme able to catalyze the stereo-specific hydroxylation of the isoprene side chain has been found and it is not known whether this hydroxylation step occurs after pentenylation of the tRNA adenine using DMAPP as a substrate or whether an hydroxylated analogue of DMAPP could give cis-zeatin-tRNA directly [PMID 11999372].

Steps:
1. dimethylallyl diphosphate + an adenosine37 in tRNA => N6-dimethylallyladenosine37 in tRNA + diphosphate (EC 2.5.1.75; RXN0-6274)
   enzyme: tRNA dimethylallyltransferase, encoded by AT5G20040.3; evidence: computational
   enzyme: tRNA isopentenyltransferase, encoded by IPT2 (AT2G27760.1); evidence: experimental, PMID 11999372
2. N6-dimethylallyladenosine37 in tRNA + oxygen + a reduced electron acceptor => cis-hydroxy-prenyl-tRNA + H2O + an oxidized electron acceptor (RXN-4544)
   no enzyme is linked to this step in the database
3. cis-hydroxy-prenyl-tRNA => cis-zeatin riboside monophosphate (RXN-4545)
   no enzyme is linked to this step in the database
4. cis-zeatin riboside monophosphate + H2O => cis-zeatin riboside + phosphate (RXN-4542)
   no enzyme is linked to this step in the database
5. cis-zeatin riboside + H2O => D-ribofuranose + cis-zeatin (RXN-4541)
   no enzyme is linked to this step in the database

Genes (2): IPT9, IPT2
